Organism: Pseudomonas aeruginosa PAO1
Location: Unknown
General function: pilus assembly, type IV pilus biogenesis, type IV pilus-dependent motility, protein secretion by the type II secretion system, pilus assembly, type IV pilus-dependent motility
Specific function: protein transporter activity

Protein: type 4 fimbrial biogenesis protein FimU (fimU, PA4550)